L-fucose degradation in Mus musculus (Mouse)

Class: Carbohydrate degradation

Member: L-fucose dehydrogenase, gene Hsd17b14, UniProt E9Q3D4, EC 1.1.1.122
  L-fucose + NAD(+) => L-fucono-1,5-lactone + NADH + H(+) [RHEA:81515]
  D-arabinose + NAD(+) = D-arabinono-1,5-lactone + NADH + H(+) [RHEA:81519]
  L-galactose + NAD(+) = L-galactono-1,5-lactone + NADH + H(+) [RHEA:81523]
  Location: Cytoplasm
  Evidence for the pathway: by similarity
